# NR0B2 (nuclear receptor subfamily 0 group B member 2)

Organism: Homo sapiens
Source: OmniPath curated transcription factor targets

Targets, with the resources that list them (10):
- BFAR (bifunctional apoptosis regulator): KEGG
- SLCO1B1 (solute carrier organic anion transporter family member 1B1): KEGG
- APOC3 (apolipoprotein C3): CollecTRI, ExTRI, TRRUST; PMID 15637110, 20516075, 22197810
- CYP7A1 (cytochrome P450 family 7 subfamily A member 1): CollecTRI, ExTRI, GEREDB, GOA, KEGG, NTNU.Curated, TRRUST; PMID 11030332, 11518759, 12525500, 15314177, 15358835, 15581596, 15817812, 16049268 and 12 more
- PCK2 (phosphoenolpyruvate carboxykinase 2, mitochondrial): CollecTRI, GEREDB, SIGNOR, TRRUST; PMID 15047713, 15358835, 17094771, 17909097, 18459945, 20688914
- PTGS2 (prostaglandin-endoperoxide synthase 2): CollecTRI, ExTRI, TRRUST; PMID 18775915, 21613300
- E2F1 (E2F transcription factor 1): CollecTRI, TRRUST; PMID 18657049
- CYP27A1 (cytochrome P450 family 27 subfamily A member 1): CollecTRI, TRRUST; PMID 15581596
- G6PC1 (glucose-6-phosphatase catalytic subunit 1): CollecTRI, ExTRI, GEREDB, NTNU.Curated, SIGNOR, TRRUST; PMID 15358835, 17909097, 18459945, 18505831, 19720831, 20688914, 21081708
- CYP8B1 (cytochrome P450 family 8 subfamily B member 1): CollecTRI, ExTRI, NTNU.Curated, TRRUST; PMID 11535594, 12525500, 15581596, 18323469, 21566081
